KEGG pathway functional analysis of differentially expressed genes
Prednisolone induces osteoporosis-like phenotypes via focal adhesion signaling pathway in zebrafish larvae. Lei Huo, et al. Biol Open. 2018 Jul 15;7(7):bio029405. PMC6078353, F4

KEGG pathway functional analysis of differentially expressed genes. Focal adhesion signaling pathway was enriched by differentially expressed genes. Red indicates up-regulated genes and green indicates down-regulated genes.

Automatic matches of the figure's words to Danio rerio gene names (unchecked): braf, ilk, dock1, crk
Automatic matches of the figure's words to Homo sapiens gene names (unchecked): RHOA, VASP, PTEN, BAD, ILK, DOCK1, CRK
Automatic matches of the figure's words to Mus musculus gene names (unchecked): tp, Rhoa, fa, Vasp, Pten, sho, Bad, Ilk, Dock1, Crk
